gallate degradation III (anaerobic)

11 reactions in ModelSEED biochemistry, ordered through shared intermediates.

1. Gallate carboxy-lyase (rxn02324): H+ + Gallate => CO2 + Pyrogallol. EC 4.1.1.59
2. 1,2,3,5-Tetrahydroxybenzene:1,2,3-trihydroxybenzene hydroxytransferase (rxn02992): Pyrogallol <=> Phloroglucinol. EC 1.97.1.2; dG'0 0.0 +/- 0.0 kcal/mol (eQuilibrator)
3. dihydrophloroglucinol:NADP+ oxidoreductase (rxn03619): NADP + Dihydrophloroglucinol <=> NADPH + Phloroglucinol. EC 1.3.1.57
4. R07831 (rxn07622): H2O + Dihydrophloroglucinol => 3-Hydroxy-5-oxohexanoate. EC 3.7.1.-
5. 3-hydroxy-5-oxohexanoyl-CoA:acetate CoA-transferase (rxn07623): Acetyl-CoA + 3-Hydroxy-5-oxohexanoate <=> Acetate + 3-Hydroxy-5-oxohexanoyl-CoA. EC 2.8.3.-, 2.8.3.8; dG'0 -0.2 +/- 0.4 kcal/mol (eQuilibrator)
6. ATP:acetate phosphotransferase (rxn00225): ATP + Acetate <=> ADP + Acetylphosphate. EC 2.7.2.1, 2.7.2.15; dG'0 3.2 +/- 0.4 kcal/mol (openTECR)
7. acetyl-CoA:phosphate acetyltransferase (rxn00173): Phosphate + Acetyl-CoA <=> CoA + Acetylphosphate. EC 2.3.1.8; dG'0 2.9 +/- 0.2 kcal/mol (openTECR)
8. short-chain acyl-coenzyme A dehydrogenase (rxn19247): Butyryl-CoA + ETF-Oxidized <=> Crotonyl-CoA + ETF-Reduced. EC 1.3.8.1
9. (S)-3-Hydroxybutanoyl-CoA hydro-lyase (rxn02167): (S)-3-Hydroxybutyryl-CoA <=> H2O + Crotonyl-CoA. EC 4.2.1.-, 4.2.1.17, 4.2.1.55; dG'0 0.8 +/- 0.3 kcal/mol (openTECR)
10. Butanoyl-CoA:acetate CoA-transferase (rxn00875): Acetate + Butyryl-CoA <=> Acetyl-CoA + Butyrate. EC 2.8.3.8; dG'0 1.5 +/- 1.5 kcal/mol (dGPredictor)
11. R07833 (rxn07624): CoA + 3-Hydroxy-5-oxohexanoyl-CoA <=> Acetyl-CoA + (S)-3-Hydroxybutyryl-CoA. EC 2.3.1.-; dG'0 -9.5 +/- 0.7 kcal/mol (eQuilibrator)

Classes: Gallate Degradation; Aromatic Compound Degradation; Degradation/Utilization/Assimilation

Contains: acetate and ATP formation from acetyl-CoA I